Pathway: peptidoglycan recycling
Organism: Acidithiobacillus ferrooxidans (strain ATCC 23270 / DSM 14882 / CIP 104768 / NCIMB 8455) (Ferrobacillus ferrooxidans (strain ATCC 23270))

Class: Cell wall biogenesis

Member: Anhydro-N-acetylmuramic acid kinase, gene anmK (AFE_0181), UniProt B7J3S7, EC 2.7.1.170
  1,6-anhydro-N-acetyl-beta-muramate + ATP + H2O = N-acetyl-D-muramate 6-phosphate + ADP + H(+) [RHEA:24952]
  Function: Catalyzes the specific phosphorylation of 1,6-anhydro-N-acetylmuramic acid (anhMurNAc) with the simultaneous cleavage of the 1,6-anhydro ring, generating MurNAc-6-P. Is required for the utilization of anhMurNAc either imported from the medium or derived from its own cell wall murein, and thus plays a role in cell wall recycling.
  Evidence for the pathway: by sequence model
